MNXR134710: R06679

Reaction: Aklanonic acid = 12-Deoxyaklanonic acid
Not balanced or not checked.

The same reaction in each source database:
- ModelSEED rxn04511 (R06679): 12-Deoxyaklanonic acid = Aklanonic acid
